Reaction: 2-Methoxy-4-methylphenol (MNXM116818) + O2 (MNXM735438) = H2O2 (MNXM732620) + vanillin (MNXM754)
Not balanced or not checked.
Compounds:
- 2-Methoxy-4-methylphenol (MNXM116818; chebi:89886), C8H10O2, charge 0, SMILES COC1=C(O)C=CC(C)=C1
- O2 (MNXM735438; chebi:15379), O2, charge 0, SMILES O=O
- H2O2 (MNXM732620; chebi:16240), H2O2, charge 0, SMILES [H]OO[H]
- vanillin (MNXM754; chebi:18346), C8H8O3, charge 0, SMILES COC1=CC(C=O)=CC=C1O

The same reaction in each source database:
- SABIO-RK: O2 + Creosol = H2O2 + 4-Hydroxy-3-methoxy-benzaldehyde

Names: vanillyl-alcohol oxidase
EC numbers: 1.1.3.38 (vanillyl-alcohol oxidase)
Source identifiers: SABIO-RK 9654
MetaNetX MNXR133881
